zinc finger homeobox protein 4
KEGG ortholog K09380
Symbol: ZFHX4

[Functional classification]
KEGG Orthology (KO) > Brite Hierarchies > Protein families: genetic information processing > Transcription factors
Transcription factors > Eukaryotic type > Helix-turn-helix > Homeo domain ZF

[Genes in model organisms]
Homo sapiens (human): ZFHX4
Mus musculus (house mouse): Zfhx4
Drosophila melanogaster (fruit fly): zfh2
Rattus norvegicus (rat): Zfhx4
Danio rerio (zebrafish): zfhx4

[References]
Hemmi K et al. A homeodomain-zinc finger protein, ZFHX4, is expressed in neuronal differentiation manner and suppressed in muscle differentiation manner. Biol Pharm Bull 29:1830-5 (2006) doi:10.1248/bpb.29.1830
